Organism: Homo sapiens
Source: UniProt family, subfamily

Members (4):
- SLC35B1, SLC35B2, SLC35B3, SLC35B4

Category: SLC35B